MNXR121469: reaction in the MetaNetX namespace

Reaction: Ser-Gly (MNXM1371767) + a (Z)-omega-(methylsulfanyl)alkyl-thiohydroximate (MNXM164523) = a (Z)-1-(L-cysteinylglycin-S-yl)-N-hydroxy-omega-(methylsulfanyl)alkan-1-imine (MNXM164522) + H2O (WATER)
Not balanced or not checked.
EC numbers: 4.4.1.M2

The same reaction in each source database:
- MetaCyc RXN-18177: a (Z)-1-(L-cysteinylglycin-S-yl)-N-hydroxy-omega-(methylsulfanyl)alkan-1-imine + H2O => a (Z)-omega-(methylsulfanyl)alkyl-thiohydroximate + L-seryl-glycine
- ModelSEED rxn41734: H2O + CPD-19475 = H+ + L-Serylglycine + n-methylthioalkylhydroximate
